Zdhhc6: innate immunity interactions
Curated in InnateDB. Organism: Mus musculus.

Zdhhc6 interacts with Irf8 (physical association; Zdhhc6 dna). chromatin immunoprecipitation array, macrophage, ascites, PMID 21731497